H2BC10 (Homo sapiens): relations recorded in PhosphoSitePlus

H2BC10 has its phosphorylation controlled by AURKB [PMID 21253578, 22267324, 22617229, 24719451, 25884760, 27251275].